Pathway figure: Comparative Genomics and Evolution of Molybdenum Utilization
Paper: Comparative Genomics and Evolution of Molybdenum Utilization. Yan Zhang, et al. Coord Chem Rev. 2011 May;255(9-10):1206-1217. PMC3311541, Fig. 1

Caption: The pathway of Moco synthesis can be divided into three or four steps. (A) Biosynthesis of molybdenum cofactor in prokaryotes. (B) Biosynthesis of molybdenum cofactor in eukaryotes. The proteins from E. coli and A. thaliana catalyzing the respective steps are depicted and their names are given. MGD, molybdopterin guanine dinucleotide.
